Pathway: glycine biosynthesis
Organism: Campylobacter fetus subsp. fetus (strain 82-40)

Class: Amino-acid biosynthesis

Sub-pathway: glycine from L-serine
Step 1 of 1: Serine hydroxymethyltransferase, gene glyA (CFF8240_1141), UniProt A0RQ16, EC 2.1.2.1
  (6R)-5,10-methylene-5,6,7,8-tetrahydrofolate + glycine + H2O = (6S)-5,6,7,8-tetrahydrofolate + L-serine [RHEA:15481]
  Cofactors: pyridoxal 5'-phosphate
  Location: Cytoplasm
  Function: Catalyzes the reversible interconversion of serine and glycine with tetrahydrofolate (THF) serving as the one-carbon carrier. This reaction serves as the major source of one-carbon groups required for the biosynthesis of purines, thymidylate, methionine, and other important biomolecules. Also exhibits THF-independent aldolase activity toward beta-hydroxyamino acids, producing glycine and aldehydes, via a retro-aldol mechanism.
  Evidence for the pathway: by sequence model
